Equation: (R)-carnitine + ATP + CoA = (R)-carnitinyl-CoA + AMP + diphosphate
Left side:
- (R)-carnitine: CHEBI:16347; formula C7H15NO3, charge 0; SMILES C[N+](C)(C)C[C@H](O)CC(=O)[O-]
- ATP [ATP(4−)]: CHEBI:30616; formula C10H12N5O13P3, charge -4; SMILES Nc1ncnc2c1ncn2[C@@H]1O[C@H](COP(=O)([O-])OP(=O)([O-])OP(=O)([O-])[O-])[C@@H](O)[C@H]1O
- CoA [coenzyme A(4−)]: CHEBI:57287; formula C21H32N7O16P3S, charge -4; SMILES CC(C)(COP(=O)([O-])OP(=O)([O-])OC[C@H]1O[C@@H](n2cnc3c(N)ncnc32)[C@H](O)[C@@H]1OP(=O)([O-])[O-])[C@@H](O)C(=O)NCCC(=O)NCCS
Right side:
- (R)-carnitinyl-CoA [(R)-carnitinyl-CoA(3−)]: CHEBI:60932; formula C28H46N8O18P3S, charge -3; SMILES CC(C)(COP(=O)([O-])OP(=O)([O-])OC[C@H]1O[C@@H](n2cnc3c(N)ncnc32)[C@H](O)[C@@H]1OP(=O)([O-])[O-])[C@@H](O)C(=O)NCCC(=O)NCCSC(=O)C[C@@H](O)C[N+](C)(C)C
- AMP [adenosine 5'-monophosphate(2−)]: CHEBI:456215; formula C10H12N5O7P, charge -2; SMILES Nc1ncnc2c1ncn2[C@@H]1O[C@H](COP(=O)([O-])[O-])[C@@H](O)[C@H]1O
- diphosphate [diphosphate(3−)]: CHEBI:33019; formula HO7P2, charge -3; SMILES O=P([O-])([O-])OP(=O)([O-])O
Reaction SMILES (left to right): C[N+](C)(C)C[C@H](O)CC(=O)[O-].NC1=NC=NC2=C1N=CN2[C@@H]1O[C@H](COP(=O)([O-])OP(=O)([O-])OP(=O)([O-])[O-])[C@@H](O)[C@H]1O.CC(C)(COP(=O)([O-])OP(=O)([O-])OC[C@H]1O[C@@H](N2C=NC3=C2N=CN=C3N)[C@H](O)[C@@H]1OP(=O)([O-])[O-])[C@@H](O)C(=O)NCCC(=O)NCCS>>CC(C)(COP(=O)([O-])OP(=O)([O-])OC[C@H]1O[C@@H](N2C=NC3=C2N=CN=C3N)[C@H](O)[C@@H]1OP(=O)([O-])[O-])[C@@H](O)C(=O)NCCC(=O)NCCSC(=O)C[C@@H](O)C[N+](C)(C)C.NC1=NC=NC2=C1N=CN2[C@@H]1O[C@H](COP(=O)([O-])[O-])[C@@H](O)[C@H]1O.O=P([O-])([O-])OP(=O)([O-])O
Status: approved, chemically balanced.
Specific form of: a carboxylate + ATP + CoA = an acyl-CoA + AMP + diphosphate (RHEA:24336)

Enzymes curated in Swiss-Prot (43 proteins, 43 organisms):
- Escherichia coli (strain K12): caiC (P31552; experimental; PMID:18266698)
- Citrobacter koseri (strain ATCC BAA-895 / CDC 4225-83 / SGSC4696): caiC (A8ALR6; by sequence model)
- Escherichia coli (strain 55989 / EAEC): caiC (B7L4G0; by sequence model)
- Escherichia coli (strain ATCC 8739 / DSM 1576 / NBRC 3972 / NCIMB 8545 / WDCM 00012 / Crooks): caiC (B1IRD9; by sequence model)
- Escherichia coli (strain K12 / DH10B): caiC (B1XBG2; by sequence model)
- Escherichia coli (strain K12 / MC4100 / BW2952): caiC (C4ZPW3; by sequence model)
- Escherichia coli (strain SE11): caiC (B6HYY8; by sequence model)
- Escherichia coli (strain SMS-3-5 / SECEC): caiC (B1LFX0; by sequence model)
- Escherichia coli (strain UTI89 / UPEC): caiC (Q1RGG1; by sequence model)
- Escherichia coli O127:H6 (strain E2348/69 / EPEC): caiC (B7UI83; by sequence model)
- Escherichia coli O139:H28 (strain E24377A / ETEC): caiC (A7ZHC8; by sequence model)
- Escherichia coli O157:H7: caiC (Q8XA34; by sequence model)
- Escherichia coli O157:H7 (strain EC4115 / EHEC): caiC (B5YYD1; by sequence model)
- Escherichia coli O17:K52:H18 (strain UMN026 / ExPEC): caiC (B7N7R2; by sequence model)
- Escherichia coli O1:K1 / APEC: caiC (A1A787; by sequence model)
- Escherichia coli O45:K1 (strain S88 / ExPEC): caiC (B7MAG0; by sequence model)
- Escherichia coli O6:H1 (strain CFT073 / ATCC 700928 / UPEC): caiC (Q8FLA5; by sequence model)
- Escherichia coli O6:K15:H31 (strain 536 / UPEC): caiC (Q0TLV2; by sequence model)
- Escherichia coli O7:K1 (strain IAI39 / ExPEC): caiC (B7NHE1; by sequence model)
- Escherichia coli O8 (strain IAI1): caiC (B7M0D4; by sequence model)
- Escherichia coli O81 (strain ED1a): caiC (B7MNP4; by sequence model)
- Escherichia coli O9:H4 (strain HS): caiC (A7ZVY7; by sequence model)
- Escherichia fergusonii (strain ATCC 35469 / DSM 13698 / CCUG 18766 / IAM 14443 / JCM 21226 / LMG 7866 / NBRC 102419 / NCTC 12128 / CDC 0568-73): caiC (B7LWM8; by sequence model)
- Proteus mirabilis (strain HI4320): caiC (B4EY25; by sequence model)
- Proteus sp. (strain LE138): caiC (Q8GB18; by sequence model)
- Salmonella agona (strain SL483): caiC (B5F750; by sequence model)
- Salmonella arizonae (strain ATCC BAA-731 / CDC346-86 / RSK2980): caiC (A9MQH7; by sequence model)
- Salmonella choleraesuis (strain SC-B67): caiC (Q57TJ0; by sequence model)
- Salmonella dublin (strain CT_02021853): caiC (B5FHG5; by sequence model)
- Salmonella enteritidis PT4 (strain P125109): caiC (B5R1R0; by sequence model)
- Salmonella heidelberg (strain SL476): caiC (B4TIH0; by sequence model)
- Salmonella newport (strain SL254): caiC (B4T6J6; by sequence model)
- Salmonella paratyphi A (strain AKU_12601): caiC (B5BL55; by sequence model)
- Salmonella paratyphi A (strain ATCC 9150 / SARB42): caiC (Q5PIL0; by sequence model)
- Salmonella paratyphi B (strain ATCC BAA-1250 / SPB7): caiC (A9MYJ6; by sequence model)
- Salmonella paratyphi C (strain RKS4594): caiC (C0Q4L3; by sequence model)
- Salmonella schwarzengrund (strain CVM19633): caiC (B4TWR4; by sequence model)
- Salmonella typhi: caiC (Q8Z9L4; by sequence model)
- Salmonella typhimurium (strain LT2 / SGSC1412 / ATCC 700720): caiC (Q8ZRX4; by sequence model)
- Shigella dysenteriae serotype 1 (strain Sd197): caiC (Q32K60; by sequence model)
- Shigella flexneri: caiC (Q83MG9; by sequence model)
- Shigella flexneri serotype 5b (strain 8401): caiC (Q0T8F7; by sequence model)
- Shigella sonnei (strain Ss046): caiC (Q3Z5X2; by sequence model)

Literature: PMID:18266698, PMID:7815937

Enzyme classification: EC 6.2.1.48, carnitine--CoA ligase
Gene Ontology function: GO:0051109 crotonobetaine-CoA ligase activity
Cross-references: EcoCyc LCARNCOALIG-RXN; MetaCyc LCARNCOALIG-RXN; KEGG R11632
Rhea entry RHEA:28514.
